oleylamide
Rattus norvegicus, Comparative Toxicogenomics Database, MeSH C029407

Effects on cell and tissue processes:
- [Indomethacin affects fatty acid metabolic process] which results in increased abundance of oleylamide, in Kidney (PMID 36868495)
- oleylamide results in decreased gap junction-mediated intercellular transport, in Liver, Cell Line (PMID 25530438)
- [paclobutrazol affects lipid metabolic process] which results in decreased abundance of oleylamide, in Serum (PMID 35298131)
- [Caffeine affects regulation of metabolic process] which results in decreased abundance of oleylamide, in Serum (PMID 31568846)
- [Doxorubicin affects unsaturated fatty acid biosynthetic process] which results in decreased abundance of oleylamide, in Serum (PMID 34273911)
